Reaction: Folate <-> Folate (SABIO-RK)

Leishmania major: enzyme. Source: Biochemistry and regulation of folate and methotrexate transport in Leishmania major (PMID 2886498).
  Folate => Folate; tissue promastigote; rate law Michaelis-Menten; 23 °C; concentration(Folate) 2e-07 to 5e-06 M, Vmax 7.833e-10 ± 1e-10 mol s^-1 g^-1, Km(Folate) 7e-07 ± 2e-07 M
  Folate => Folate; tissue promastigote; inhibited by 4-Aminobenzoyl glutamate; rate law Competitive inhibition; 23 °C; Ki(4-Aminobenzoyl glutamate) 1.6e-05 ± 1e-06 M, concentration(Folate) 2e-07 to 5e-06 M
  Folate => Folate; tissue promastigote; inhibited by 5-Formyltetrahydrofolate; rate law Competitive inhibition; 23 °C; Ki(5-Formyltetrahydrofolate) 5.3e-06 ± 1.7e-06 M, concentration(Folate) 2e-07 to 5e-06 M
  Folate => Folate; tissue promastigote; rate law Michaelis-Menten; 23 °C; Vmax 6.667e-10 ± 1.117e-10 mol s^-1 g^-1, concentration(Folate) 2e-07 to 5e-06 M, Km(Folate) 4.5e-07 ± 1e-07 M
  Folate => Folate; tissue promastigote; rate law Michaelis-Menten; 23 °C; Km(Folate) 3.7e-07 M, concentration(Folate) 2e-07 to 5e-06 M, Vmax 3e-10 mol s^-1 g^-1
  Folate => Folate; tissue promastigote; rate law Michaelis-Menten; 23 °C; Vmax 4.833e-11 ± 3.333e-12 mol s^-1 g^-1, Km(Folate) 1.3e-07 ± 2e-08 M, concentration(Folate) 2e-07 to 5e-06 M
  Folate => Folate; tissue promastigote; inhibited by Methotrexate; rate law Competitive inhibition; 23 °C; Ki(Methotrexate) 1.9e-06 ± 6e-07 M, concentration(Folate) 2e-07 to 5e-06 M
  Folate => Folate; tissue promastigote; rate law Michaelis-Menten; 23 °C; Km(Folate) 2.7e-07 ± 1e-07 M, concentration(Folate) 2e-07 to 5e-06 M, Vmax 5.167e-10 ± 2.167e-11 mol s^-1 g^-1
  Folate => Folate; tissue promastigote; rate law Michaelis-Menten; 23 °C; concentration(Folate) 2e-07 to 5e-06 M, Vmax 1.667e-10 ± 1e-11 mol s^-1 g^-1, Km(Folate) 2.9e-07 ± 1e-07 M
  Folate => Folate; tissue promastigote; rate law Michaelis-Menten; 23 °C; concentration(Folate) 2e-07 to 5e-06 M, Km(Folate) 3.3e-07 M, Vmax 1e-10 mol s^-1 g^-1